MIBiG BGC0002861: 6-heptyl-4-hydroxy-2H-pyran-2-one, 4-hydroxy-6-tridecyl-2H-pyran-2-one, 4-hydroxy-6-(2-oxoheptadecyl)-2H-pyran-2-one, (Z)-6-(heptadec-8-en-1-yl)-4-hydroxy-2H-pyran-2-one and 4 more

Organism: Dendrosporobacter quercicolus DSM 1736 (NCBI taxon 1121386)
Biosynthetic class: PKS, Type III (ketide length 3)
Locus: JABTVI010000002.1, positions 1-1047. Evidence linking the locus to the compound: Heterologous expression [doi:10.1002/cbic.202200431]
Annotation: completeness complete, quality high, entry pending.

Compounds
6-heptyl-4-hydroxy-2H-pyran-2-one: also called 4-hydroxy-6-heptylpyran-2-one; C12H18O3, 210.1256 Da; class Fatty acid derivate, Lactone; moieties 2-pyrone; SMILES O=C1OC(CCCCCCC)=CC(O)=C1; structure evidence: MS/MS [doi:10.1002/cbic.202200431]; database ids pubchem:54678950
4-hydroxy-6-tridecyl-2H-pyran-2-one: C18H30O3, 294.2195 Da; class Fatty acid derivate, Lactone; moieties 2-pyrone; SMILES O=C1OC(CCCCCCCCCCCCC)=CC(O)=C1; structure evidence: MS/MS [doi:10.1002/cbic.202200431]; NMR [doi:10.1002/cbic.202200431]; database ids pubchem:69935377
4-hydroxy-6-(2-oxoheptadecyl)-2H-pyran-2-one: C22H36O4, 364.2614 Da; class Fatty acid derivate, Lactone; moieties 2-pyrone; SMILES O=C1OC(CC(CCCCCCCCCCCCCCC)=O)=CC(O)=C1; structure evidence: MS/MS [doi:10.1002/cbic.202200431]; database ids pubchem:86583423
(Z)-6-(heptadec-8-en-1-yl)-4-hydroxy-2H-pyran-2-one: C22H36O3, 348.2664 Da; class Fatty acid derivate, Lactone; moieties 2-pyrone; SMILES O=C1OC(CCCCCCC/C=C\CCCCCCCC)=CC(O)=C1; structure evidence: MS/MS [doi:10.1002/cbic.202200431]
4-hydroxy-6-(2-oxopentadecyl)-2H-pyran-2-one: C20H32O4, 336.2301 Da; class Fatty acid derivate, Lactone; moieties 2-pyrone; SMILES O=C1OC(CC(CCCCCCCCCCCCC)=O)=CC(O)=C1; structure evidence: MS/MS [doi:10.1002/cbic.202200431]
(Z)-4-hydroxy-6-(pentadec-8-en-1-yl)-2H-pyran-2-one: C20H32O3, 320.2351 Da; class Fatty acid derivate, Lactone; moieties 2-pyrone; SMILES O=C1OC(CCCCCCC/C=C\CCCCCC)=CC(O)=C1; structure evidence: MS/MS [doi:10.1002/cbic.202200431]; NMR [doi:10.1002/cbic.202200431]
4-hydroxy-6-pentadecyl-2H-pyran-2-one: also called palmitoyl triketide pyrone; C20H34O3, 322.2508 Da; class Fatty acid derivate, Lactone; moieties 2-pyrone; SMILES O=C1OC(CCCCCCCCCCCCCCC)=CC(O)=C1; structure evidence: MS/MS [doi:10.1002/cbic.202200431]; database ids pubchem:54698088
(Z)-4-hydroxy-6-(tridec-8-en-1-yl)-2H-pyran-2-one: C18H28O3, 292.2038 Da; class Fatty acid derivate, Lactone; moieties 2-pyrone; SMILES O=C1OC(CCCCCCC/C=C\CCCC)=CC(O)=C1; structure evidence: MS/MS [doi:10.1002/cbic.202200431]

Genes, in cluster order
HSX37_05790 (NSL47553.1; 184 aa, + strand): collagen-like protein

References: doi:10.1002/cbic.202200431